Class: enzyme

Members:
1. indoleamine 2,3-dioxygenase 1: IDO1 (indoleamine 2,3-dioxygenase 1)
2. indoleamine 2,3-dioxygenase 2: IDO2 (indoleamine 2,3-dioxygenase 2)
3. tryptophan 2,3-dioxygenase: TDO2 (tryptophan 2,3-dioxygenase)

Target family: Dioxygenases